CHN2: pathway-derived functional interactions
Reactome functional interaction network. Organism: Homo sapiens.

- CHN2 acts on [activation, catalysis] RAC1.